chromium hexavalent ion (part 8 of 8)
Homo sapiens, Comparative Toxicogenomics Database, MeSH C074702

- [zinc chromate results in increased abundance of chromium hexavalent ion] which results in decreased expression of ZBTB42 mRNA (PMID 38479592)
- [zinc chromate results in increased abundance of chromium hexavalent ion] which results in decreased expression of ZBTB47 mRNA (PMID 38479592)
- [zinc chromate results in increased abundance of chromium hexavalent ion] which results in decreased expression of ZDHHC14 mRNA (PMID 38479592)
- [zinc chromate results in increased abundance of chromium hexavalent ion] which results in decreased expression of ZDHHC18 mRNA (PMID 38479592)
- [zinc chromate results in increased abundance of chromium hexavalent ion] which results in increased expression of ZFAND5 mRNA (PMID 38479592)
- [zinc chromate results in increased abundance of chromium hexavalent ion] which results in increased expression of ZFAND6 mRNA (PMID 38479592)
- [zinc chromate results in increased abundance of chromium hexavalent ion] which results in increased expression of ZKSCAN8 mRNA (PMID 38479592)
- [zinc chromate results in increased abundance of chromium hexavalent ion] which results in increased expression of ZMAT3 mRNA (PMID 38479592)
- [zinc chromate results in increased abundance of chromium hexavalent ion] which results in increased expression of ZNF121 mRNA (PMID 38479592)
- [zinc chromate results in increased abundance of chromium hexavalent ion] which results in increased expression of ZNF143 mRNA (PMID 38479592)
- [zinc chromate results in increased abundance of chromium hexavalent ion] which results in increased expression of ZNF195 mRNA (PMID 38479592)
- [zinc chromate results in increased abundance of chromium hexavalent ion] which results in increased expression of ZNF224 mRNA (PMID 38479592)
- [zinc chromate results in increased abundance of chromium hexavalent ion] which results in increased expression of ZNF25 mRNA (PMID 38479592)
- [zinc chromate results in increased abundance of chromium hexavalent ion] which results in increased expression of ZNF267 mRNA (PMID 38479592)
- [zinc chromate results in increased abundance of chromium hexavalent ion] which results in increased expression of ZNF304 mRNA (PMID 38479592)
- [zinc chromate results in increased abundance of chromium hexavalent ion] which results in increased expression of ZNF317 mRNA (PMID 38479592)
- [zinc chromate results in increased abundance of chromium hexavalent ion] which results in decreased expression of ZNF367 mRNA (PMID 38479592)
- [zinc chromate results in increased abundance of chromium hexavalent ion] which results in increased expression of ZNF404 mRNA (PMID 38479592)
- [zinc chromate results in increased abundance of chromium hexavalent ion] which results in increased expression of ZNF419 mRNA (PMID 38479592)
- [zinc chromate results in increased abundance of chromium hexavalent ion] which results in increased expression of ZNF425 mRNA (PMID 38479592)
- [zinc chromate results in increased abundance of chromium hexavalent ion] which results in decreased expression of ZNF469 mRNA (PMID 38479592)
- [zinc chromate results in increased abundance of chromium hexavalent ion] which results in decreased expression of ZNF512B mRNA (PMID 38479592)
- [zinc chromate results in increased abundance of chromium hexavalent ion] which results in increased expression of ZNF596 mRNA (PMID 38479592)
- [zinc chromate results in increased abundance of chromium hexavalent ion] which results in decreased expression of ZNF787 mRNA (PMID 38479592)
- [zinc chromate results in increased abundance of chromium hexavalent ion] which results in increased expression of ZNF792 mRNA (PMID 38479592)
- [zinc chromate results in increased abundance of chromium hexavalent ion] which results in decreased expression of ZNF804A mRNA (PMID 38479592)
- [zinc chromate results in increased abundance of chromium hexavalent ion] which results in decreased expression of ZNF865 mRNA (PMID 38479592)
- [zinc chromate results in increased abundance of chromium hexavalent ion] which results in increased expression of ZSWIM6 mRNA (PMID 38479592)
- [zinc chromate results in increased abundance of chromium hexavalent ion] which results in increased expression of ZUP1 mRNA (PMID 38479592)
- [zinc chromate results in increased abundance of chromium hexavalent ion] which results in decreased expression of ZWINT mRNA (PMID 38479592)

Effects on cell and tissue processes:
- [[[chromium hexavalent ion results in increased canonical glycolysis] which results in increased acetyl-CoA metabolic process] which results in increased abundance of Acetyl Coenzyme A] which results in increased histone H3 acetylation, in Bronchi, Epithelial Cells, Cell Line (PMID 32525551)
- chromium hexavalent ion results in decreased adenosine to inosine editing, in HEK293 Cells (PMID 31433169)
- [chromium hexavalent ion results in decreased adenosine to inosine editing] which results in decreased abundance of Inosine, in HEK293 Cells (PMID 31433169)
- 3-methyladenine promotes the reaction [chromium hexavalent ion results in increased apoptotic process], in A549 Cells (PMID 30416085)
- 4-phenylbutyric acid inhibits the reaction [chromium hexavalent ion results in increased apoptotic process], in A549 Cells (PMID 30416085)
- Acetylcysteine inhibits the reaction [chromium hexavalent ion results in increased apoptotic process], in Liver, Cell Line (PMID 22858589)
- [Antimycin A co-treated with chromium hexavalent ion] results in increased apoptotic process, in HeLa Cells (PMID 24732427)
- Ascorbic Acid inhibits the reaction [[Antimycin A co-treated with chromium hexavalent ion] results in increased apoptotic process], in HeLa Cells (PMID 24732427)
- Ascorbic Acid inhibits the reaction [chromium hexavalent ion results in increased apoptotic process], in HeLa Cells (PMID 24732427)
- Ascorbic Acid inhibits the reaction [[Rotenone co-treated with chromium hexavalent ion] results in increased apoptotic process], in HeLa Cells (PMID 24732427)
- CAT protein inhibits the reaction [[sodium bichromate results in increased abundance of chromium hexavalent ion] which results in increased apoptotic process], in Prostate, Cell Line, Tumor (PMID 14971653)
- chromium hexavalent ion results in increased apoptotic process, in Liver, Cell Line (PMID 22858589)
- chromium hexavalent ion results in increased apoptotic process, in A549 Cells (PMID 30416085)
- chromium hexavalent ion results in increased apoptotic process, in HeLa Cells (PMID 24732427)
- Deferoxamine inhibits the reaction [[sodium bichromate results in increased abundance of chromium hexavalent ion] which results in increased apoptotic process], in Prostate, Cell Line, Tumor (PMID 14971653)
- formic acid inhibits the reaction [[sodium bichromate results in increased abundance of chromium hexavalent ion] which results in increased apoptotic process], in Prostate, Cell Line, Tumor (PMID 14971653)
- HRAS protein promotes the reaction [[sodium bichromate results in increased abundance of chromium hexavalent ion] which affects apoptotic process], in Prostate, Cell Line, Tumor (PMID 14971653)
- [Rotenone co-treated with chromium hexavalent ion] results in increased apoptotic process, in HeLa Cells (PMID 24732427)
- [Antimycin A co-treated with chromium hexavalent ion] affects ATP metabolic process, in HeLa Cells (PMID 24732427)
- [[Antimycin A co-treated with chromium hexavalent ion] affects ATP metabolic process] which results in decreased abundance of Adenosine Triphosphate, in HeLa Cells (PMID 24732427)
- Ascorbic Acid inhibits the reaction [[[Antimycin A co-treated with chromium hexavalent ion] affects ATP metabolic process] which results in decreased abundance of Adenosine Triphosphate], in HeLa Cells (PMID 24732427)
- Ascorbic Acid inhibits the reaction [[chromium hexavalent ion affects ATP metabolic process] which results in decreased abundance of Adenosine Triphosphate], in HeLa Cells (PMID 24732427)
- Ascorbic Acid inhibits the reaction [[[Rotenone co-treated with chromium hexavalent ion] affects ATP metabolic process] which results in decreased abundance of Adenosine Triphosphate], in HeLa Cells (PMID 24732427)
- chromium hexavalent ion affects ATP metabolic process, in HeLa Cells (PMID 24732427)
- [chromium hexavalent ion affects ATP metabolic process] which results in decreased abundance of Adenosine Triphosphate, in HeLa Cells (PMID 24732427)
- [Glutamic Acid co-treated with malic acid co-treated with Ubiquinone] inhibits the reaction [[chromium hexavalent ion affects ATP metabolic process] which results in decreased abundance of Adenosine Triphosphate], in HeLa Cells (PMID 24732427)
- [Glutamic Acid co-treated with malic acid] inhibits the reaction [[chromium hexavalent ion affects ATP metabolic process] which results in decreased abundance of Adenosine Triphosphate], in HeLa Cells (PMID 24732427)
- [Rotenone co-treated with chromium hexavalent ion] affects ATP metabolic process, in HeLa Cells (PMID 24732427)
- [[Rotenone co-treated with chromium hexavalent ion] affects ATP metabolic process] which results in decreased abundance of Adenosine Triphosphate, in HeLa Cells (PMID 24732427)
- Ubiquinone inhibits the reaction [[chromium hexavalent ion affects ATP metabolic process] which results in decreased abundance of Adenosine Triphosphate], in HeLa Cells (PMID 24732427)
- 4-phenylbutyric acid inhibits the reaction [chromium hexavalent ion results in increased autophagy], in A549 Cells (PMID 30416085)
- benzyloxycarbonyl-valyl-alanyl-aspartic acid analog inhibits the reaction [chromium hexavalent ion results in increased autophagy], in A549 Cells (PMID 30416085)
- chromium hexavalent ion results in increased autophagy, in A549 Cells (PMID 30416085)
- chromium hexavalent ion results in increased canonical glycolysis, in Bronchi, Epithelial Cells, Cell Line (PMID 32525551)
- MYC promotes the reaction [chromium hexavalent ion results in increased canonical glycolysis], in Bronchi, Epithelial Cells, Cell Line (PMID 32525551)
- chromium hexavalent ion results in increased cell growth, in A549 Cells (PMID 38992767)
- MPC1 protein inhibits the reaction [chromium hexavalent ion results in increased cell growth], in A549 Cells (PMID 38992767)
- chromium hexavalent ion results in decreased cell population proliferation, in Bronchi, Epithelial Cells, Cell Line, Transformed (PMID 25448439)
- chromium hexavalent ion results in decreased cell population proliferation, in Lung, Cell Line (PMID 27344173)
- chromium hexavalent ion results in increased cell population proliferation, in Bronchi, Epithelial Cells, Cell Line (PMID 27323401)
- Luteolin inhibits the reaction [chromium hexavalent ion results in decreased cell population proliferation], in Bronchi, Epithelial Cells, Cell Line, Transformed (PMID 25448439)
- Quercetin inhibits the reaction [chromium hexavalent ion results in decreased cell population proliferation], in Lung, Cell Line (PMID 27344173)
- chromium hexavalent ion affects cellular glucose homeostasis, in A549 Cells (PMID 38992767)
- [chromium hexavalent ion affects cellular glucose homeostasis] which results in decreased export of Glucose, in A549 Cells, Extracellular Fluid (PMID 38992767)
- MPC1 protein inhibits the reaction [[chromium hexavalent ion affects cellular glucose homeostasis] which results in decreased export of Glucose], in A549 Cells, Extracellular Fluid (PMID 38992767)
- chromium hexavalent ion results in decreased cellular metabolic process, in HeLa Cells (PMID 24732427)
- Ascorbic Acid inhibits the reaction [chromium hexavalent ion promotes the reaction [Antimycin A results in decreased cellular respiration]], in HeLa Cells, Mitochondria (PMID 24732427)
- Ascorbic Acid inhibits the reaction [chromium hexavalent ion promotes the reaction [Rotenone results in decreased cellular respiration]], in HeLa Cells, Mitochondria (PMID 24732427)
- Ascorbic Acid inhibits the reaction [chromium hexavalent ion results in decreased cellular respiration], in HeLa Cells, Mitochondria (PMID 24732427)
- chromium hexavalent ion promotes the reaction [Antimycin A results in decreased cellular respiration], in HeLa Cells, Mitochondria (PMID 24732427)
- chromium hexavalent ion promotes the reaction [Rotenone results in decreased cellular respiration], in HeLa Cells, Mitochondria (PMID 24732427)
- chromium hexavalent ion results in decreased cellular respiration, in HeLa Cells, Mitochondria (PMID 24732427)
- [Glutamic Acid co-treated with malic acid co-treated with Ubiquinone] inhibits the reaction [chromium hexavalent ion results in decreased cellular respiration], in HeLa Cells, Mitochondria (PMID 24732427)
- [Glutamic Acid co-treated with malic acid] inhibits the reaction [chromium hexavalent ion results in decreased cellular respiration], in HeLa Cells, Mitochondria (PMID 24732427)
- Ubiquinone inhibits the reaction [chromium hexavalent ion results in decreased cellular respiration], in HeLa Cells, Mitochondria (PMID 24732427)
- [sodium bichromate results in decreased cellular response to chromate] which results in decreased susceptibility to chromium hexavalent ion, in Bronchi, Epithelial Cells, Cell Line (PMID 31152816)
- chromium hexavalent ion results in increased cellular response to DNA damage stimulus, in Lung, Cell Line, Transformed (PMID 26860703)
- chromium hexavalent ion results in increased cellular response to DNA damage stimulus, in Erythrocytes (PMID 21481275)
- chromium hexavalent ion results in increased DNA double-strand break processing, in Lung, Cell Line, Transformed (PMID 26860703)
- MIR3940 mRNA affects the reaction [chromium hexavalent ion results in increased DNA double-strand break processing], in Lung, Cell Line, Transformed (PMID 26860703)
- chromium hexavalent ion affects double-strand break repair, in Lung, Cells (PMID 25173789)
- chromium hexavalent ion results in decreased double-strand break repair via homologous recombination, in Bronchi, Fibroblasts, Cell Line (PMID 27449664)
- chromium hexavalent ion affects gene expression, in Serum (PMID 28596144)
- Acetylcysteine inhibits the reaction [chromium hexavalent ion results in decreased glutathione biosynthetic process], in Kidney Tubules, Proximal, Epithelial Cells, Cell Line (PMID 30236763)
- chromium hexavalent ion results in decreased glutathione biosynthetic process, in Bronchi, Epithelial Cells, Cell Line, Transformed (PMID 25448439)
- chromium hexavalent ion results in decreased glutathione biosynthetic process, in Kidney Tubules, Proximal, Epithelial Cells, Cell Line (PMID 30236763)
- Luteolin inhibits the reaction [chromium hexavalent ion results in decreased glutathione biosynthetic process], in Bronchi, Epithelial Cells, Cell Line, Transformed (PMID 25448439)
- [SEMA3A protein co-treated with chromium hexavalent ion] results in decreased glutathione biosynthetic process, in Kidney Tubules, Proximal, Epithelial Cells, Cell Line (PMID 30236763)
- Sirolimus inhibits the reaction [chromium hexavalent ion results in decreased glutathione biosynthetic process], in Kidney Tubules, Proximal, Epithelial Cells, Cell Line (PMID 30236763)
- chromium hexavalent ion results in decreased histone acetylation, in Bronchi, Epithelial Cells, Cell Line (PMID 24858232)
- acetovanillone inhibits the reaction [chromium hexavalent ion results in increased hydrogen peroxide biosynthetic process], in Bronchi, Epithelial Cells, Cell Line (PMID 27323401)
- CAT protein inhibits the reaction [chromium hexavalent ion results in increased hydrogen peroxide biosynthetic process], in Bronchi, Epithelial Cells, Cell Line (PMID 27323401)
- chromium hexavalent ion results in increased hydrogen peroxide biosynthetic process, in Lung, Cell Line (PMID 27344173)
- chromium hexavalent ion results in increased hydrogen peroxide biosynthetic process, in Bronchi, Epithelial Cells, Cell Line (PMID 27323401)
- Quercetin inhibits the reaction [chromium hexavalent ion results in increased hydrogen peroxide biosynthetic process], in Lung, Cell Line (PMID 27344173)
- [Ascorbic Acid results in decreased inorganic anion import across plasma membrane] which results in decreased uptake of chromium hexavalent ion, in Lung, Cell Line, Tumor (PMID 25977998)
- chromium hexavalent ion affects lactic acid secretion, in A549 Cells (PMID 38992767)
- [chromium hexavalent ion affects lactic acid secretion] which results in increased secretion of Lactic Acid, in A549 Cells, Extracellular Fluid (PMID 38992767)
- MPC1 protein inhibits the reaction [[chromium hexavalent ion affects lactic acid secretion] which results in increased secretion of Lactic Acid], in A549 Cells, Extracellular Fluid (PMID 38992767)
- chromium hexavalent ion results in increased lipid catabolic process, in Bronchi, Epithelial Cells, Cell Line, Transformed (PMID 25448439)
- Luteolin inhibits the reaction [chromium hexavalent ion results in increased lipid catabolic process], in Bronchi, Epithelial Cells, Cell Line, Transformed (PMID 25448439)
- chromium hexavalent ion affects mRNA methylation, in Lung, Cell Line, Tumor (PMID 35201342)
- METTL3 promotes the reaction [chromium hexavalent ion affects mRNA methylation], in Lung, Cell Line, Tumor (PMID 35201342)
- chromium hexavalent ion results in decreased NADH dehydrogenase (ubiquinone) activity, in HeLa Cells, Mitochondria (PMID 24732427)
- chromium hexavalent ion results in increased NAD(P)H oxidase H2O2-forming activity, in Bronchi, Epithelial Cells, Cell Line, Transformed (PMID 25448439)
- chromium hexavalent ion results in increased NAD(P)H oxidase H2O2-forming activity, in Bronchi, Epithelial Cells, Cell Line (PMID 27323401)
- Luteolin inhibits the reaction [chromium hexavalent ion results in increased NAD(P)H oxidase H2O2-forming activity], in Bronchi, Epithelial Cells, Cell Line, Transformed (PMID 25448439)
- chromium hexavalent ion results in increased negative regulation of mitochondrial ATP synthesis coupled proton transport, in Bronchi, Epithelial Cells, Cell Line, Mitochondria (PMID 30715550)
- SIRT3 affects the reaction [chromium hexavalent ion results in increased negative regulation of mitochondrial ATP synthesis coupled proton transport], in Bronchi, Epithelial Cells, Cell Line, Mitochondria (PMID 30715550)
- [[chromium hexavalent ion results in increased activity of NFE2L2 protein] which results in increased activity of SIRT3 protein] which results in increased negative regulation of mitophagy, in Bronchi, Epithelial Cells, Cell Line, Mitochondria (PMID 30715550)
- chromium hexavalent ion results in increased negative regulation of mitophagy, in Bronchi, Epithelial Cells, Cell Line, Mitochondria (PMID 30715550)
- SIRT3 affects the reaction [chromium hexavalent ion results in increased negative regulation of mitophagy], in Bronchi, Epithelial Cells, Cell Line, Mitochondria (PMID 30715550)
- chromium hexavalent ion results in increased positive regulation of apoptotic process, in Trophoblasts, Cell Line (PMID 29069462)
- chromium hexavalent ion results in increased positive regulation of cell death, in Bronchi, Epithelial Cells, Cell Line (PMID 27793765)
- chromium hexavalent ion results in increased positive regulation of cell population proliferation, in Bronchi, Epithelial Cells, Cell Line (PMID 30715550)
- SIRT3 affects the reaction [chromium hexavalent ion results in increased positive regulation of cell population proliferation], in Bronchi, Epithelial Cells, Cell Line (PMID 30715550)
- chromium hexavalent ion results in increased positive regulation of centriole replication, in Lung, Cell Line (PMID 26293554)
- chromium hexavalent ion results in increased positive regulation of centrosome duplication, in Lung, Cell Line (PMID 26293554)
- chromium hexavalent ion results in increased positive regulation of double-strand break repair, in Lung, Epithelial Cells (PMID 25288669)
- chromium hexavalent ion results in increased positive regulation of mitophagy, in A549 Cells (PMID 32866567)
- chromium hexavalent ion affects positive regulation of response to DNA damage stimulus, in Lung, Cells (PMID 25173789)
- chromium hexavalent ion results in increased protein lipidation involved in autophagosome assembly, in A549 Cells (PMID 32866567)
- HMGA2 protein promotes the reaction [chromium hexavalent ion results in increased protein lipidation involved in autophagosome assembly], in A549 Cells (PMID 32866567)
- Acetylcysteine inhibits the reaction [chromium hexavalent ion results in increased reactive oxygen species biosynthetic process], in Kidney Tubules, Proximal, Epithelial Cells, Cell Line (PMID 30236763)
- chromium hexavalent ion results in increased reactive oxygen species biosynthetic process, in Bronchi, Epithelial Cells, Cell Line (PMID 27323401)
- chromium hexavalent ion results in increased reactive oxygen species biosynthetic process, in Lung, Cell Line (PMID 28881718)
- chromium hexavalent ion results in increased reactive oxygen species biosynthetic process, in Kidney Tubules, Proximal, Epithelial Cells, Cell Line (PMID 30236763)
- Quercetin inhibits the reaction [chromium hexavalent ion results in increased reactive oxygen species biosynthetic process], in Lung, Cell Line (PMID 28881718)
- [SEMA3A protein co-treated with chromium hexavalent ion] results in increased reactive oxygen species biosynthetic process, in Kidney Tubules, Proximal, Epithelial Cells, Cell Line (PMID 30236763)
- Sirolimus inhibits the reaction [chromium hexavalent ion results in increased reactive oxygen species biosynthetic process], in Kidney Tubules, Proximal, Epithelial Cells, Cell Line (PMID 30236763)
- [Antimycin A co-treated with chromium hexavalent ion] affects reactive oxygen species metabolic process, in HeLa Cells (PMID 24732427)
- [[Antimycin A co-treated with chromium hexavalent ion] affects reactive oxygen species metabolic process] which results in increased abundance of Reactive Oxygen Species, in HeLa Cells (PMID 24732427)
- Ascorbic Acid inhibits the reaction [[[Antimycin A co-treated with chromium hexavalent ion] affects reactive oxygen species metabolic process] which results in increased abundance of Reactive Oxygen Species], in HeLa Cells (PMID 24732427)
- Ascorbic Acid inhibits the reaction [[chromium hexavalent ion affects reactive oxygen species metabolic process] which results in increased abundance of Reactive Oxygen Species], in HeLa Cells (PMID 24732427)
- Ascorbic Acid inhibits the reaction [[[Rotenone co-treated with chromium hexavalent ion] affects reactive oxygen species metabolic process] which results in increased abundance of Reactive Oxygen Species], in HeLa Cells (PMID 24732427)
- chromium hexavalent ion affects reactive oxygen species metabolic process, in HeLa Cells (PMID 24732427)
- [chromium hexavalent ion affects reactive oxygen species metabolic process] which results in increased abundance of Reactive Oxygen Species, in HeLa Cells (PMID 24732427)
- chromium hexavalent ion results in increased reactive oxygen species metabolic process, in Hepatocytes, Cell Line (PMID 23050433)
- chromium hexavalent ion results in increased reactive oxygen species metabolic process, in Bronchi, Epithelial Cells, Cell Line, Transformed (PMID 25448439)
- chromium hexavalent ion results in increased reactive oxygen species metabolic process, in HaCaT Cells (PMID 36368423)
- Luteolin inhibits the reaction [chromium hexavalent ion results in increased reactive oxygen species metabolic process], in Bronchi, Epithelial Cells, Cell Line, Transformed (PMID 25448439)
- [Rotenone co-treated with chromium hexavalent ion] affects reactive oxygen species metabolic process, in HeLa Cells (PMID 24732427)
- [[Rotenone co-treated with chromium hexavalent ion] affects reactive oxygen species metabolic process] which results in increased abundance of Reactive Oxygen Species, in HeLa Cells (PMID 24732427)
- chromium hexavalent ion affects regulation of mitochondrial membrane potential, in A549 Cells (PMID 30416085)
- chromium hexavalent ion affects regulation of mitochondrial membrane potential, in Bronchi, Epithelial Cells, Cell Line, Mitochondria (PMID 30715550)
- NFE2L2 affects the reaction [chromium hexavalent ion affects regulation of mitochondrial membrane potential], in Bronchi, Epithelial Cells, Cell Line, Mitochondria (PMID 30715550)
- SIRT3 affects the reaction [chromium hexavalent ion affects regulation of mitochondrial membrane potential], in Bronchi, Epithelial Cells, Cell Line, Mitochondria (PMID 30715550)
- SIRT3 affects the reaction [NFE2L2 affects the reaction [chromium hexavalent ion affects regulation of mitochondrial membrane potential]], in Bronchi, Epithelial Cells, Cell Line, Mitochondria (PMID 30715550)
- chromium hexavalent ion affects RNA modification, in HEK293 Cells (PMID 31433169)
- [chromium hexavalent ion affects RNA modification] which results in decreased abundance of Inosine, in HEK293 Cells (PMID 31433169)
- acetovanillone inhibits the reaction [chromium hexavalent ion results in increased superoxide anion generation], in Bronchi, Epithelial Cells, Cell Line (PMID 27323401)
- chromium hexavalent ion results in increased superoxide anion generation, in Bronchi, Epithelial Cells, Cell Line (PMID 27323401)
- Mn(III) 5,10,15,20-tetrakis(N-methylpyridinium-2-yl)porphyrin inhibits the reaction [chromium hexavalent ion results in increased superoxide anion generation], in Bronchi, Epithelial Cells, Cell Line (PMID 27323401)
- chromium hexavalent ion results in increased superoxide-generating NADPH oxidase activity, in Lung, Cell Line (PMID 27344173)
- Quercetin inhibits the reaction [chromium hexavalent ion results in increased superoxide-generating NADPH oxidase activity], in Lung, Cell Line (PMID 27344173)
- chromium hexavalent ion results in increased transition metal ion transport, in Blood (PMID 30496737)
- chromium hexavalent ion results in increased transition metal ion transport, in Urine (PMID 30496737)
- [chromium hexavalent ion results in increased transition metal ion transport] which affects the abundance of Chromium, in Blood (PMID 30496737)
- [chromium hexavalent ion results in increased transition metal ion transport] which affects the abundance of Chromium, in Urine (PMID 30496737)
- chromium hexavalent ion results in decreased ubiquinol-cytochrome-c reductase activity, in HeLa Cells, Mitochondria (PMID 24732427)
- chromium hexavalent ion results in increased wound healing, spreading of cells, in A549 Cells (PMID 38992767)
- chromium hexavalent ion results in increased wound healing, spreading of cells, in Embryo, Mammalian, Lung, Fibroblasts, Cell Line (PMID 38992767)
- MPC1 protein inhibits the reaction [chromium hexavalent ion results in increased wound healing, spreading of cells], in A549 Cells (PMID 38992767)
- MPC1 protein inhibits the reaction [chromium hexavalent ion results in increased wound healing, spreading of cells], in Embryo, Mammalian, Lung, Fibroblasts, Cell Line (PMID 38992767)
